# SHTN1
Organism: Homo sapiens
Identifier: A0MZ66
Protein name: Shootin-1

Regulation collected from pathway and interaction resources:
AR (Androgen receptor) regulates transcription of SHTN1 [HTRIdb; PMID 20610535]
FOXP3 (Forkhead box protein P3) regulates transcription of SHTN1 [HTRIdb; PMID 20554955]
hsa-miR-1-3p targets the mRNA of SHTN1 [miRecords; PMID 15685193]
Binding partners, no direction known: IKBKG [InnateDB, Lit-BM-17; PMID 20098747]; MEGF10 [HPRD, SPIKE; PMID 12421765, 17145710]; YWHAG [HINT, SPIKE; PMID 17353931, 36931259, 17145710]; ZCCHC17 [HINT, HuRI; PMID 33961781]

Intercellular roles and location: intracellular